Organism: Bacillus anthracis (strain A0248)

Sub-pathway: dimethylallyl diphosphate from (2E)-4-hydroxy-3-methylbutenyl diphosphate
Step 1 of 1: 4-hydroxy-3-methylbut-2-enyl diphosphate reductase, gene ispH (BAA_4532), UniProt C3P8J4, EC 1.17.7.4
  isopentenyl diphosphate + 2 oxidized [2Fe-2S]-[ferredoxin] + H2O = (2E)-4-hydroxy-3-methylbut-2-enyl diphosphate + 2 reduced [2Fe-2S]-[ferredoxin] + 2 H(+) [RHEA:24488]
  dimethylallyl diphosphate + 2 oxidized [2Fe-2S]-[ferredoxin] + H2O = (2E)-4-hydroxy-3-methylbut-2-enyl diphosphate + 2 reduced [2Fe-2S]-[ferredoxin] + 2 H(+) [RHEA:24825]
  Cofactors: [4Fe-4S] cluster
  Function: Catalyzes the conversion of 1-hydroxy-2-methyl-2-(E)-butenyl 4-diphosphate (HMBPP) into a mixture of isopentenyl diphosphate (IPP) and dimethylallyl diphosphate (DMAPP). Acts in the terminal step of the DOXP/MEP pathway for isoprenoid precursor biosynthesis.
  Evidence for the pathway: by sequence model

Pathway: dimethylallyl diphosphate biosynthesis (isoprenoid biosynthesis) in Bacillus anthracis (strain A0248).
